SCF E3 ubiquitin ligase complex, FBXO11 variant
Organism: Homo sapiens
Complex Portal accession: CPX-7924
Also called: SCF-FBXO11 complex; CRL1-FBXO11 complex; SCF-FBX11 complex
Assembly: Heterotetramer

E3 ubiquitin ligase which catalyzes the transfer of ubiquitin from an E2 enzyme to a substrate bound to a substrate receptor by promoting the formation of an isopeptide bond between the Ub carboxy-terminus and specific lysine side chains on the substrate. SCF-FBXO11 target proteins include DTL (Q9NZJ0), a substrate-specific adapter of DDB1-CUL4-DTL (CPX-2795/CPX-2777) E3 ubiquitin-protein ligase complex required for cell cycle control, DNA damage response and translesion DNA synthesis. NEDDylates TP53 (P04637) Lys-320, Lys-321 resulting in the selective inhibition of p53 transcriptional activity, and influencing nuclear export by preventing p53 monoubiquitination.

Properties: The cullin protein (CUL1) acts as an assembly factor that provides a scaffold for assembly of a RING box-domain protein (RBX1), the adaptor protein (SKP1) and a substrate receptor. CUL1 consists of an N-terminal helical region that adopts a long stalk-like structure and binds the SKP1-F box protein, and a C-terminal globular domain that binds RBX1. CUL1 binds the SKP1-F box protein complex through the N-terminal portion of its first cullin repeat interacting with both SKP1 and the F-box motif

Gene Ontology: NEDD8 ligase activity (GO:0061663); SCF ubiquitin ligase complex (GO:0019005); SCF-dependent proteasomal ubiquitin-dependent protein catabolic process (GO:0031146); ubiquitin binding (GO:0043130); ubiquitin protein ligase activity (GO:0061630)

Components:
- RBX1 (E3 ubiquitin-protein ligase RBX1, UniProt P62877), 1 copy
- SKP1 (S-phase kinase-associated protein 1, UniProt P63208), 1 copy
- CUL1 (Cullin-1, UniProt Q13616), 1 copy
- FBXO11 (F-box only protein 11, UniProt Q86XK2), 1 copy

EC: 2.3.2.32
PDB structures: 1LDJ
Evidence: physical interaction evidence used in manual assertion (ECO:0000353); intact:EBI-1168068
References: PMID 23478441, PMID 34445249, PMID 17098746, PMID 15520277